Glycine biosynthesis in Prochlorococcus marinus (strain MIT 9313)

Class: Amino-acid biosynthesis

Sub-pathway: glycine from L-serine
Step 1 of 1: Serine hydroxymethyltransferase, gene glyA (PMT_1847), UniProt Q7V4U3, EC 2.1.2.1
  (6R)-5,10-methylene-5,6,7,8-tetrahydrofolate + glycine + H2O = (6S)-5,6,7,8-tetrahydrofolate + L-serine [RHEA:15481]
  Cofactors: pyridoxal 5'-phosphate
  Location: Cytoplasm
  Function: Catalyzes the reversible interconversion of serine and glycine with tetrahydrofolate (THF) serving as the one-carbon carrier. This reaction serves as the major source of one-carbon groups required for the biosynthesis of purines, thymidylate, methionine, and other important biomolecules. Also exhibits THF-independent aldolase activity toward beta-hydroxyamino acids, producing glycine and aldehydes, via a retro-aldol mechanism.
  Evidence for the pathway: by sequence model
